Pentose phosphate pathway in Pseudomonas entomophila (strain DSM 28517 / CCUG 61470 / CECT 7985 / L48)

Class: Carbohydrate degradation

Sub-pathway: D-ribose 5-phosphate from D-ribulose 5-phosphate (non-oxidative stage)
Step 1 of 1: Ribose-5-phosphate isomerase A, gene rpiA (PSEEN5243), UniProt Q1I3B8, EC 5.3.1.6
  aldehydo-D-ribose 5-phosphate = D-ribulose 5-phosphate [RHEA:14657]
  Evidence for the pathway: by sequence model

Sub-pathway: D-glyceraldehyde 3-phosphate and beta-D-fructose 6-phosphate from D-ribose 5-phosphate and D-xylulose 5-phosphate (non-oxidative stage)
Step 2 of 3: Transaldolase, gene tal (PSEEN3692), UniProt Q1I7G7, EC 2.2.1.2
  D-sedoheptulose 7-phosphate + D-glyceraldehyde 3-phosphate = D-erythrose 4-phosphate + beta-D-fructose 6-phosphate [RHEA:17053]
  Location: Cytoplasm
  Evidence for the pathway: by sequence model
